Candidate Homo sapiens genes, from OCR of the figure and alias matching: TCF23, RAPGEF3, PRKAA1, PRKAA2, PRKAB1, PRKAB2, PRKAG1, PRKAG2, PRKAG3, NAMPT, ADCY1, ADCY2, ADCY3, ADCY4, ADCY5, ADCY6, ADCY7, ADCY8, ADCY9, ADCY10, PPARGC1A

Caption: Mechanism of Sirt1activation by RSV. The metabolic effects of RSV can be accounted for competitive inhibition of cAMP-degrading phosphodiesterases and the elevation of cytosolic calcium via the cAMP effector protein Epac1. This pathway activates the calcium/calmodulin-dependent protein kinase II which phosphorylates AMPK, which in turn increases of NAD+ levels, thus leading ultimately to SIRT1 activation.
Paper: Sirtuin activators and inhibitors. José M. Villalba, et al. Biofactors. ;38(5):349-359. PMC3467333, F2
Pathway figure: Mechanism of Sirt1activation by RSV
